Regulated entity: Fatty acid
Type: stimulus
Organism: Homo sapiens
Identifier: SIGNOR-ST19

Curated causal relations that act on it:
- CAV1 (Caveolin-1) up-regulates the quantity of Fatty acid (stimulus) by relocalization.
  Evidence (PMID 28457600; Homo sapiens): Astrocytes and endothelial cells, two major components of the blood brain barrier, are the major contributors to the transportation of PUFAs from the circulation to brain. There are four classes of lipid transportation proteins involved in lipid synthesis and transportation in adult brain, including fatty acid translocase (FAT/CD36), caveolin-1, fatty acid binding proteins (FABPs) long chain acyl-coA synthase (ACS) and fatty acid transportation proteins (FATPs).
- CD36 (Platelet glycoprotein 4) up-regulates the quantity of Fatty acid (stimulus) by relocalization.
  Evidence (PMID 28457600; Homo sapiens): Astrocytes and endothelial cells, two major components of the blood brain barrier, are the major contributors to the transportation of PUFAs from the circulation to brain. There are four classes of lipid transportation proteins involved in lipid synthesis and transportation in adult brain, including fatty acid translocase (FAT/CD36), caveolin-1, fatty acid binding proteins (FABPs) long chain acyl-coA synthase (ACS) and fatty acid transportation proteins (FATPs).
- FABP1 (Fatty acid-binding protein, liver) up-regulates the quantity of Fatty acid (stimulus) by relocalization.
  Evidence (PMID 28457600; Homo sapiens): Astrocytes and endothelial cells, two major components of the blood brain barrier, are the major contributors to the transportation of PUFAs from the circulation to brain. There are four classes of lipid transportation proteins involved in lipid synthesis and transportation in adult brain, including fatty acid translocase (FAT/CD36), caveolin-1, fatty acid binding proteins (FABPs) long chain acyl-coA synthase (ACS) and fatty acid transportation proteins (FATPs).
- FABP2 (Fatty acid-binding protein, intestinal) up-regulates the quantity of Fatty acid (stimulus) by relocalization.
  Evidence (PMID 28457600; Homo sapiens): Astrocytes and endothelial cells, two major components of the blood brain barrier, are the major contributors to the transportation of PUFAs from the circulation to brain. There are four classes of lipid transportation proteins involved in lipid synthesis and transportation in adult brain, including fatty acid translocase (FAT/CD36), caveolin-1, fatty acid binding proteins (FABPs) long chain acyl-coA synthase (ACS) and fatty acid transportation proteins (FATPs).
- FABP3 (Fatty acid-binding protein, heart) up-regulates the quantity of Fatty acid (stimulus) by relocalization.
  Evidence (PMID 28457600; Homo sapiens): Astrocytes and endothelial cells, two major components of the blood brain barrier, are the major contributors to the transportation of PUFAs from the circulation to brain. There are four classes of lipid transportation proteins involved in lipid synthesis and transportation in adult brain, including fatty acid translocase (FAT/CD36), caveolin-1, fatty acid binding proteins (FABPs) long chain acyl-coA synthase (ACS) and fatty acid transportation proteins (FATPs).
- FABP4 (Fatty acid-binding protein, adipocyte) up-regulates the quantity of Fatty acid (stimulus) by relocalization.
  Evidence (PMID 28457600; Homo sapiens): Astrocytes and endothelial cells, two major components of the blood brain barrier, are the major contributors to the transportation of PUFAs from the circulation to brain. There are four classes of lipid transportation proteins involved in lipid synthesis and transportation in adult brain, including fatty acid translocase (FAT/CD36), caveolin-1, fatty acid binding proteins (FABPs) long chain acyl-coA synthase (ACS) and fatty acid transportation proteins (FATPs).
- FABP5 (Fatty acid-binding protein 5) up-regulates the quantity of Fatty acid (stimulus) by relocalization.
  Evidence (PMID 28457600; Homo sapiens): Astrocytes and endothelial cells, two major components of the blood brain barrier, are the major contributors to the transportation of PUFAs from the circulation to brain. There are four classes of lipid transportation proteins involved in lipid synthesis and transportation in adult brain, including fatty acid translocase (FAT/CD36), caveolin-1, fatty acid binding proteins (FABPs) long chain acyl-coA synthase (ACS) and fatty acid transportation proteins (FATPs).
- FABP6 (Gastrotropin) up-regulates the quantity of Fatty acid (stimulus) by relocalization.
  Evidence (PMID 28457600; Homo sapiens): Astrocytes and endothelial cells, two major components of the blood brain barrier, are the major contributors to the transportation of PUFAs from the circulation to brain. There are four classes of lipid transportation proteins involved in lipid synthesis and transportation in adult brain, including fatty acid translocase (FAT/CD36), caveolin-1, fatty acid binding proteins (FABPs) long chain acyl-coA synthase (ACS) and fatty acid transportation proteins (FATPs).
- FABP7 (Fatty acid-binding protein, brain) up-regulates the quantity of Fatty acid (stimulus) by relocalization.
  Evidence (PMID 28457600; Homo sapiens): Astrocytes and endothelial cells, two major components of the blood brain barrier, are the major contributors to the transportation of PUFAs from the circulation to brain. There are four classes of lipid transportation proteins involved in lipid synthesis and transportation in adult brain, including fatty acid translocase (FAT/CD36), caveolin-1, fatty acid binding proteins (FABPs) long chain acyl-coA synthase (ACS) and fatty acid transportation proteins (FATPs).
- SLC27A1 (Long-chain fatty acid transport protein 1) up-regulates the quantity of Fatty acid (stimulus) by relocalization.
  Evidence (PMID 28457600; Homo sapiens): Astrocytes and endothelial cells, two major components of the blood brain barrier, are the major contributors to the transportation of PUFAs from the circulation to brain. There are four classes of lipid transportation proteins involved in lipid synthesis and transportation in adult brain, including fatty acid translocase (FAT/CD36), caveolin-1, fatty acid binding proteins (FABPs) long chain acyl-coA synthase (ACS) and fatty acid transportation proteins (FATPs).
- SLC27A2 (Long-chain fatty acid transport protein 2) up-regulates the quantity of Fatty acid (stimulus) by relocalization.
  Evidence (PMID 28457600; Homo sapiens): Astrocytes and endothelial cells, two major components of the blood brain barrier, are the major contributors to the transportation of PUFAs from the circulation to brain. There are four classes of lipid transportation proteins involved in lipid synthesis and transportation in adult brain, including fatty acid translocase (FAT/CD36), caveolin-1, fatty acid binding proteins (FABPs) long chain acyl-coA synthase (ACS) and fatty acid transportation proteins (FATPs).
- SLC27A3 (Long-chain fatty acid transport protein 3) up-regulates the quantity of Fatty acid (stimulus) by relocalization.
  Evidence (PMID 28457600; Homo sapiens): Astrocytes and endothelial cells, two major components of the blood brain barrier, are the major contributors to the transportation of PUFAs from the circulation to brain. There are four classes of lipid transportation proteins involved in lipid synthesis and transportation in adult brain, including fatty acid translocase (FAT/CD36), caveolin-1, fatty acid binding proteins (FABPs) long chain acyl-coA synthase (ACS) and fatty acid transportation proteins (FATPs).
- SLC27A4 (Long-chain fatty acid transport protein 4) up-regulates the quantity of Fatty acid (stimulus) by relocalization.
  Evidence (PMID 28457600; Homo sapiens): Astrocytes and endothelial cells, two major components of the blood brain barrier, are the major contributors to the transportation of PUFAs from the circulation to brain. There are four classes of lipid transportation proteins involved in lipid synthesis and transportation in adult brain, including fatty acid translocase (FAT/CD36), caveolin-1, fatty acid binding proteins (FABPs) long chain acyl-coA synthase (ACS) and fatty acid transportation proteins (FATPs).
- SLC27A5 (Long-chain fatty acid transport protein 5) up-regulates the quantity of Fatty acid (stimulus) by relocalization.
  Evidence (PMID 28457600; Homo sapiens): Astrocytes and endothelial cells, two major components of the blood brain barrier, are the major contributors to the transportation of PUFAs from the circulation to brain. There are four classes of lipid transportation proteins involved in lipid synthesis and transportation in adult brain, including fatty acid translocase (FAT/CD36), caveolin-1, fatty acid binding proteins (FABPs) long chain acyl-coA synthase (ACS) and fatty acid transportation proteins (FATPs).
- SLC27A6 (Long-chain fatty acid transport protein 6) up-regulates the quantity of Fatty acid (stimulus) by relocalization.
  Evidence (PMID 28457600; Homo sapiens): Astrocytes and endothelial cells, two major components of the blood brain barrier, are the major contributors to the transportation of PUFAs from the circulation to brain. There are four classes of lipid transportation proteins involved in lipid synthesis and transportation in adult brain, including fatty acid translocase (FAT/CD36), caveolin-1, fatty acid binding proteins (FABPs) long chain acyl-coA synthase (ACS) and fatty acid transportation proteins (FATPs).